# Cortolone
KEGG compound C05481
Also called: 3alpha,17alpha,20alpha,21-Tetrahydroxy-5beta-pregnan-11-one

Properties:
  Formula: C21H34O5
  Exact mass: 366.2406
  Mol weight: 366.49

Reactions:
  Cortolone + NAD+ <=> Tetrahydrocortisone + NADH + H+ (R04831, EC 1.1.1.53)

Pathways:
  Steroid hormone biosynthesis (map00140)
  Metabolic pathways (map01100)

Classification:
  Lipids > ST  Sterol lipids > ST02 Steroids > ST0203 C21 steroids (gluco/mineralocorticoids, progestogins) and derivatives

Cross-references:
  CAS: 516-42-7
  PubChem: 7841
  ChEBI: 3899
  LIPIDMAPS: LMST02030227
  NIKKAJI: J6.310J
